Organism: Homo sapiens
Source: HGNC, mainclass

Members (4):
- IGFL1, IGFL2, IGFL3, IGFL4

Category: IGF like family